MNXR193105: reaction in the MetaNetX namespace

Reaction: an apo-[c-type cytochrome] with a dislufide bridge + a ResA protein with reduced cysteine residues = a ResA protein with an internal disulfide bridge + an apo-[c-type cytochrome] with reduced L-cysteine residues
Mass and charge balanced.
Compounds:
- an apo-[c-type cytochrome] with a dislufide bridge (MNXM1133994; metacycM:Apocytochromes-c-Disulfide), C16H19N7O6S2*4, charge 0, SMILES [*]N[C@H]1CSSC[C@@H](C(=O)N[C@@H](CC2=CNC=N2)C(=O)O[*])NC(=O)C([*])NC(=O)[C@H]([*])NC1=O
- a ResA protein with reduced cysteine residues (MNXM1134753; metacycM:Reduced-ResA-Proteins), C10H14N4O4S2*4, charge 0, SMILES [*]NC(CS)C(=O)NC([*])C(=O)NC([*])C(=O)NC(CS)C([*])=O
- a ResA protein with an internal disulfide bridge (MNXM1134615; metacycM:Oxidized-ResA-Proteins), C10H12N4O4S2*4, charge 0, SMILES [*]NC1CSSCC(C([*])=O)NC(=O)C([*])NC(=O)C([*])NC1=O
- an apo-[c-type cytochrome] with reduced L-cysteine residues (MNXM167074; metacycM:Apocytochromes-c), C16H21N7O6S2*4, charge 0, SMILES [*]N[C@@H](CS)C(=O)N[C@@H]([*])C(=O)NC([*])C(=O)N[C@@H](CS)C(=O)N[C@@H](CC1=CNC=N1)C(=O)O[*]

The same reaction in each source database:
- MetaCyc RXN-21403: an apo-[c-type cytochrome] with reduced L-cysteine residues + a ResA protein with an internal disulfide bridge <= an apo-[c-type cytochrome] with a dislufide bridge + a ResA protein with reduced cysteine residues
